MNXR166051: 16alpha-hydroxysteroid dehydrogenase

Reaction: NADP(+) (MNXM5) + a 16alpha-hydroxysteroid (MNXM735124) = a 16-oxosteroid (MNXM734365) + NADPH (MNXM738702)
Not balanced or not checked.
EC numbers: 1.1.1.147 (16alpha-hydroxysteroid dehydrogenase)

The same reaction in each source database:
- Rhea 19857: a 16alpha-hydroxysteroid + NADP(+) = a 16-oxosteroid + NADPH + H(+)
